RHEA:39959: 1-hexadecanoylglycerol + H2O = glycerol + hexadecanoate + H(+)

Left side:
- 1-hexadecanoylglycerol [1-monopalmitoylglycerol]: CHEBI:69081; formula C19H38O4, charge 0; SMILES CCCCCCCCCCCCCCCC(=O)OCC(O)CO
- H2O [water]: CHEBI:15377; formula H2O, charge 0; SMILES O
Right side:
- glycerol: CHEBI:17754; formula C3H8O3, charge 0; SMILES OCC(O)CO
- hexadecanoate: CHEBI:7896; formula C16H31O2, charge -1; SMILES CCCCCCCCCCCCCCCC(=O)[O-]
- H(+) [hydron]: CHEBI:15378; formula H, charge 1; SMILES [H+]
Reaction SMILES (left to right): CCCCCCCCCCCCCCCC(=O)OCC(O)CO.[H]O[H]>>OCC(O)CO.CCCCCCCCCCCCCCCC(=O)[O-].[H+]
Status: approved, chemically balanced.
Gene Ontology function: GO:0047372 monoacylglycerol lipase activity
Specific form of: a 1-acylglycerol + H2O = glycerol + a fatty acid + H(+) (RHEA:34019)

Enzymes curated in Swiss-Prot (16 proteins, 10 organisms):
- Homo sapiens (Human): PNPLA6, Patatin-like phospholipase domain-containing protein 6 (Q8IY17; physiological direction left-to-right; experimental; PMID:11927584); ABHD12, Lysophosphatidylserine lipase ABHD12 (Q8N2K0; physiological direction left-to-right; experimental; PMID:30237167); MGLL, Monoglyceride lipase (Q99685; physiological direction left-to-right; experimental; PMID:20079333)
- Mus musculus (Mouse): Mgll, Monoglyceride lipase (O35678; physiological direction left-to-right; experimental; PMID:20554061); Pnpla6, Patatin-like phospholipase domain-containing protein 6 (Q3TRM4; physiological direction left-to-right; by similarity); Abhd12, Lysophosphatidylserine lipase ABHD12 (Q99LR1; physiological direction left-to-right; experimental; PMID:30237167)
- Saccharomyces cerevisiae (strain ATCC 204508 / S288c) (Baker's yeast): YJU3, Monoglyceride lipase (P28321; physiological direction left-to-right; experimental; PMID:20554061, PMID:27036938); MGL2, Monoacylglycerol lipase (Q03649; physiological direction left-to-right; experimental; PMID:26991558)
- Bos taurus (Bovine): ABHD12, Lysophosphatidylserine lipase ABHD12 (Q08DW9; by similarity)
- Danio rerio (Zebrafish) (Brachydanio rerio): abhd12, Lysophosphatidylserine lipase ABHD12 (Q08C93; by similarity)
- Gallus gallus (Chicken): ABHD12, Lysophosphatidylserine lipase ABHD12 (Q5ZIN0; by similarity)
- Macaca fascicularis (Crab-eating macaque) (Cynomolgus monkey): ABHD12, Lysophosphatidylserine lipase ABHD12 (Q4R766; by similarity)
- Pongo abelii (Sumatran orangutan) (Pongo pygmaeus abelii): PNPLA6, Patatin-like phospholipase domain-containing protein 6 (Q5RDS0; physiological direction left-to-right; by similarity)
- Rattus norvegicus (Rat): Abhd12, Lysophosphatidylserine lipase ABHD12 (Q6AYT7; by similarity); Mgll, Monoglyceride lipase (Q8R431; by similarity)
- Xenopus tropicalis (Western clawed frog) (Silurana tropicalis): abhd12, Lysophosphatidylserine lipase ABHD12 (B4F753; by similarity)

Literature: PMID:26991558, PMID:27036938, PMID:30237167, PMID:11927584, PMID:20554061, PMID:7078358
